YBL086C (SGD:S000000182)
Organism: Saccharomyces cerevisiae S288C
Type: Gene Ontology causal activity model

Annotated activities:
- HOI1 has protein-membrane adaptor activity; part of protein targeting to membrane (part of sterol homeostasis; ends in endoplasmic reticulum-plasma membrane contact site; primary input FMP27) [PMID 41746219]
Other statements:
- HOI1 (active in endoplasmic reticulum-plasma membrane contact site) [PMID 41746219]